octenidine
Homo sapiens, Comparative Toxicogenomics Database, MeSH C034213

Octenidine results in increased expression of mRNA:
- IL1A (PMID 30240708)
